MNXR132782: Acyl Coenzyme A Oxidase

Reaction: (2E,9Z)-octadecadienoyl-CoA + H2O2 = (9Z)-octadecenoyl-CoA + O2
Mass and charge balanced.
Compounds:
- (2E,9Z)-octadecadienoyl-CoA (MNXM1101947; chebi:77553), C39H62N7O17P3S, charge -4, SMILES CCCCCCCC/C=C\CCCCC/C=C/C(=O)SCCNC(=O)CCNC(=O)[C@H](O)C(C)(C)COP(=O)([O-])OP(=O)([O-])OC[C@H]1O[C@@H](N2C=NC3=C2N=CN=C3N)[C@H](O)[C@@H]1OP(=O)([O-])[O-]
- H2O2 (MNXM732620; chebi:16240), H2O2, charge 0, SMILES [H]OO[H]
- (9Z)-octadecenoyl-CoA (MNXM1364155; chebi:57387), C39H64N7O17P3S, charge -4, SMILES CCCCCCCC/C=C\CCCCCCCC(=O)SCCNC(=O)CCNC(=O)[C@H](O)C(C)(C)COP(=O)([O-])OP(=O)([O-])OC[C@H]1O[C@@H](N2C=NC3=C2N=CN=C3N)[C@H](O)[C@@H]1OP(=O)([O-])[O-]
- O2 (MNXM735438; chebi:15379), O2, charge 0, SMILES O=O
EC numbers: 1.3.3.6 (acyl-CoA oxidase)

The same reaction in each source database:
- BiGG HMR_3342 (Acyl Coenzyme A Oxidase): Hydrogen peroxide + Trans,Cis-Octadeca-2,9-Dienoyl Coenzyme A = O2 O2 + Octadecenoyl-CoA (n-C18:1CoA)
- SABIO-RK 6536: O2 + Oleoyl-CoA = H2O2 + 2-trans-9-trans-Octadecendienoyl-CoA
- VMH HMR_3342: O2 + Octadecenoyl-CoA (n-C18:1CoA) => Hydrogen peroxide + Trans,Cis-Octadeca-2,9-Dienoyl Coenzyme A
